Meiob-Rpa2-Spata22 complex
Mus musculus, CORUM

Based on experimental results, the authors suggest that Meiob may function as the catalytic subunit of this meiotic recombination complex that requires SPATA22 as an essential cofactor.

Functions: chromatin DNA binding
Cell line: P18 testes
Purification: coimmunoprecipitation
Reference: PMID 24240703

Subunits (3):
- Meiob (meiosis specific with OB domains): Meiosis-specific with OB domain-containing protein
- Rpa2 (replication protein A2): Replication protein A 32 kDa subunit
- Spata22 (spermatogenesis associated 22): Spermatogenesis-associated protein 22
